Automatic matches of the figure's words to Homo sapiens gene names (unchecked): SLC2A1, HK1, GCK, HK2, HK3, SLC16A1, MCAT, MCPH1

Caption: Dysregulated metabolic pathways of activated stromal fibroblasts. Fibroblasts in their nonactivated quiescent state maintain relatively high levels of energy production using glycolysis. However, activation via environmental stimuli such as inflammation results in an altered metabolic phenotype common to multiple fibroblast pathologies that increases key metabolic pathways including glycolysis, oxidative phosphorylation, lactate production, pentose phosphate pathway and glutamine metabolism.
Paper: Metabolic dysfunction and inflammatory disease: the role of stromal fibroblasts. Hussein Farah, et al. FEBS J. 2021 Oct;288(19):5555-5568. PMC8518940, F1
Pathway figure: Metabolic dysfunction and inflammatory disease: the role of stromal fibroblasts
